O-Carbamoyl-L-serine (cpd01933) in ModelSEED biochemistry

formula C4H8N2O4, charge 0, mass 148.0; SMILES NC(=O)OC[C@H]([NH3+])C(=O)[O-]; InChIKey MYFVWSDZEBSNKM-REOHCLBHSA-N

Synonyms: (2S)-2-ammonio-3-(carbamoyloxy)propanoate; (2S)-2-azaniumyl-3-(carbamoyloxy)propanoate

KEGG C03015; MetaCyc CPD-677; ChEBI 57594

Consumed in:
- H2O + H+ + O-Carbamoyl-L-serine => CO2 + 2 NH3 + Pyruvate (rxn00158, EC 4.3.1.13)
- H+ + O-Carbamoyl-L-serine => CO2 + NH3 + Dehydroalanine (rxn43545)